CLPP (Homo sapiens): relations recorded in Comparative Toxicogenomics Database
Pathway Commons computed the links between genes from records about chemicals. Many just mean that two genes share a chemical or a treatment in the cited papers.

CLPP has its state changed by AQP7 [PMID 11972053, 32406909]; AQP9 [PMID 11972053, 19341753, 32406909]; AS3MT [PMID 28537708, 32406909]; CTSL [PMID 23968587, 32406909]; GSTO1 [PMID 16930657, 32406909]; PNP [PMID 12928150, 19248796, 32406909]; SLCO1B1 [PMID 16479312, 32406909].
CLPP is affected by Arsenic [PMID 25304211]; Bisphenol B [PMID 34186270]; CGP 52608 [PMID 28238834]; acrolein [PMID 32699268]; alpha-pinene [PMID 32699268]; arsenite(3-) [PMID 32406909]; disodium selenite [PMID 18175754]; doxorubicin [PMID 29803840]; ivermectin [PMID 32959892]; ozone [PMID 32699268]; paracetamol [PMID 25704631]; perfluorooctanoic acid [PMID 26879310]; thapsigargin [PMID 22378314]; trichostatin A [PMID 28542535]; valproic acid [PMID 29154799]; volatile organic compound [PMID 32699268].
CLPP is in a complex with G3BP1; RORA.